Stk4 (serine/threonine kinase 4)
Rattus norvegicus, PhosphoSitePlus kinase-substrate dataset

Notation: residue and position, then seven residues on each side, with modifiable residues in lower case

Substrates (3):
- Foxo1 (forkhead box O1): S206 SSAGWKNsIRHNLSL in Forkhead (in vivo and in vitro, human kinase)
- Lats1 (large tumor suppressor kinase 1): T1079 EHAFYEFtFRRFFDD (in vivo, human kinase)
- Lats2 (large tumor suppressor kinase 2): T999 EHAFYEFtFRRFFDD in Pkinase_C (in vivo, human kinase)
